Data on one enzyme class from the literature (BRENDA)
Substrates and products in Escherichia coli: 8-azido-ATP + H2O + ? -> 8-azido-ADP + phosphate + ? [Benabdelhak 2005]; ATP + H2O + ? -> ADP + phosphate + ? [Benabdelhak 2005]
Metals and ions in Escherichia coli: Mg2+ (100% activity at pH 8.0 and with 10 mM KCl) [Benabdelhak 2005]; Mn2+ (125% activity at pH 8.0 and with 10 mM KCl) [Benabdelhak 2005]
Inhibitors (-) in Escherichia coli: Ca2+ (3% activity at pH 8.0 and 10 mM KCl) [Benabdelhak 2005]; Co2+ (47% activity at pH 8.0 and 10 mM KCl) [Benabdelhak 2005]; the activity is reversibly inhibited by high salt concentrations in the physiologically range accompanied by proportional decreased binding of 8-azido-ATP (3-5% residual activity at 200-300 mM salt) [Benabdelhak 2005]; orthovanadate (0.005-0.05 mM, pH 8.0, IC50: 0.016 mM) [Benabdelhak 2005]; Zn2+ (1% activity at pH 8.0 and 10 mM KCl) [Benabdelhak 2005]
IC50 in Escherichia coli: 0.016 mM for orthovanadate (0.005-0.05 mM, pH 8.0, IC50: 0.016 mM) [Benabdelhak 2005]
KM in Escherichia coli: 0.65 mM for ATP (KM-value with 50% of the enzyme being substrate-saturated, in the presence of 10 mM NaCl) [Benabdelhak 2005]; 1.09 mM for ATP (KM-value with 50% of the enzyme being substrate-saturated, in the presence of 50 mM NaCl) [Benabdelhak 2005]; 1.5 mM for ATP (KM-value with 50% of the enzyme being substrate-saturated, in the presence of 100 mM NaCl) [Benabdelhak 2005]; 2.33 mM for ATP (KM-value with 50% of the enzyme being substrate-saturated, in the presence of 200 mM NaCl) [Benabdelhak 2005]
kcat in Escherichia coli: 0.11 s-1 for ATP (KM-value with 50% of the enzyme being substrate-saturated, in the presence of 200 mM NaCl) [Benabdelhak 2005]; 0.2 s-1 for ATP (KM-value with 50% of the enzyme being substrate-saturated, in the presence of 100 mM NaCl) [Benabdelhak 2005]; 0.31 s-1 for ATP (KM-value with 50% of the enzyme being substrate-saturated, in the presence of 50 mM NaCl) [Benabdelhak 2005]; 0.33 s-1 for ATP (KM-value with 50% of the enzyme being substrate-saturated, in the presence of 10 mM NaCl) [Benabdelhak 2005]
Subunits in Escherichia coli: dimer (2 * 28000, gel filtration, small amounts of dimers (apparently when stabilized by 8-azido-ATP) are detected even in the presence of salt) [Benabdelhak 2005]; monomer (1 * 28000, gel filtration and ultracentrifugation, over a wide range of protein or NaCl or KCl concentrations the enzyme is only detected as monomer) [Benabdelhak 2005]
Molecular weight in Escherichia coli: 27500 Da (HlyB NBD in the presence of 100 mM KCl and ATP, ultracentrifugation) [Benabdelhak 2005]; 27700 Da (HlyB NBD in the presence of 10 mM KCl and in the absence of ATP, ultracentrifugation) [Benabdelhak 2005]; 28000 Da (His-tagged HlyB ABC domain, gel filtration) [Benabdelhak 2005]; 30800 Da (HlyB NBD in the presence of 10 mM KCl and ATP, ultracentrifugation) [Benabdelhak 2005]; 35700 Da (HlyB NBD in the absence of KCl and ATP, ultracentrifugation) [Benabdelhak 2005]
pH optimum in Escherichia coli: 8 (in the presence of 3 mM MgCl2 and 10 mM KCl) [Benabdelhak 2005]
pH range in Escherichia coli: 7-8.5 [Benabdelhak 2005]
pH stability in Escherichia coli: 7 (75% activity in the presence of 3 mM MgCl2 and 10 mM KCl) [Benabdelhak 2005]; 7.5 (90% activity in the presence of 3 mM MgCl2 and 10 mM KCl) [Benabdelhak 2005]; 8 (100% activity in the presence of 3 mM MgCl2 and 10 mM KCl) [Benabdelhak 2005]; 8.5 (85% activity in the presence of 3 mM MgCl2 and 10 mM KCl) [Benabdelhak 2005]
Storage in Escherichia coli: -80°C, 50 mM phosphate buffer pH 8, 50 mM KCl and 10% glycerol, 15 mg/ml HlyB ABC domain, indefinite storage duration, no loss of activity [Benabdelhak 2005]; -80°C, phosphate or Tris buffer pH 8, in the absence of ATP, up to 25 mg/ml His-tagged HlyB ABC domain, indefinite storage duration, no loss of activity [Benabdelhak 2005]; 25°C, 50 mM phosphate buffer pH 8, 50 mM KCl and 10% glycerol, 15 mg/ml HlyB ABC domain, 24h, 20% loss of activity [Benabdelhak 2005]; 4°C, 50 mM phosphate buffer pH 8, 50 mM KCl and 10% glycerol, 15 mg/ml HlyB ABC domain, 2 days, no loss of activity [Benabdelhak 2005]; 4°C, phosphate or Tris buffer pH 8, in the absence of ATP, up to 25 mg/ml His-tagged HlyB ABC domain, at least 2 days, no loss of activity [Benabdelhak 2005]
Purification in Escherichia coli: HlyB ABC domain, Ni2+-chelating Sepharose 16/20 fast flow column chromatography, His-tagged HlyB ABC domain, immobilized metal-affinity chromatography [Benabdelhak 2005]
Natural substrates and products in Streptococcus mutans: ATP + H2O + isomaltotriose/out -> ADP + phosphate + isomaltotriose/in (the enzyme system is responsible for the uptake of melibiose, raffinose and isomaltotriose) [Russell 1992]; ATP + H2O + melibiose/out -> ADP + phosphate + melibiose/in (the enzyme system is responsible for the uptake of melibiose, raffinose and isomaltotriose) [Russell 1992]; ATP + H2O + raffinose/out -> ADP + phosphate + raffinose/in (the enzyme system is responsible for the uptake of melibiose, raffinose and isomaltotriose) [Russell 1992]
Substrates and products in Streptococcus mutans: ATP + H2O + isomaltotriose/out -> ADP + phosphate + isomaltotriose/in [Russell 1992]; ATP + H2O + melibiose/out -> ADP + phosphate + melibiose/in [Russell 1992]; ATP + H2O + raffinose/out -> ADP + phosphate + raffinose/in [Russell 1992]
Localisation in Streptococcus mutans: periplasm [Russell 1992]
Post-translational modification in Streptococcus mutans: proteolytic modification (the msmE gene encodes a proteins of 420 amino acids, the first 22 specifying a signal peptide) [Russell 1992]
Subunits in Streptococcus mutans: the proteins specified by the msm operon includes: 1. alpha-galactosidase, aga, MW 32050 Da determined by calculation from nucleotide sequence, 2. a periplasmic-like sugar-binding protein, msmE, MW 31900 Da determined by calculation from nucleotide sequence, 3.+ 4. two membrane proteins, msmF and msmG, MW for both is 28500 DA as determined by SDS-PAGE, MW 31615 Da for msmG determined by calculation from nucleotide sequence, 5. sucrose phosphorylase, gtfA, 6. an ATP-binding protein, msmK, MW 41960 Da determined by calculation from nucleotide sequence, MW 35000 Da determined by SDS-PAGE and 7. a dextran glucosidase, dexB, MW 48000 Da determined by SDS-PAGE. The operon is controlled by the regulatory gene msmR, MW 26000 Da, determined by SDS-PAGE [Russell 1992]
Substrates and products in Bacillus subtilis: ATP + H2O + arabinan-[arabinan-binding protein][side 1] -> ADP + phosphate + arabinan[side 2] + [arabinan-binding protein][side 1] [Ferreira 2017]; ATP + H2O + D-glucose-[D-glucose-binding protein][side 1] -> ADP + phosphate + D-glucose[side 2] + [D-glucose-binding protein][side 1] (low activity) [Ferreira 2017]; ATP + H2O + galactan-[galactan-binding protein][side 1] -> ADP + phosphate + galactan[side 2] + [galactan-binding protein][side 1] [Ferreira 2017]; ATP + H2O + galacturonic acid-[galacturonic acid-binding protein][side 1] -> ADP + phosphate + galacturonic acid[side 2] + [galacturonic acid-binding protein][side 1] [Ferreira 2017]; ATP + H2O + pectin-[pectin-binding protein][side 1] -> ADP + phosphate + pectin[side 2] + [pectin-binding protein][side 1] [Ferreira 2017]; ATP + H2O + polygalacturonan-[polygalacturonan-binding protein][side 1] -> ADP + phosphate + polygalacturonan[side 2] + [polygalacturonan-binding protein][side 1] [Ferreira 2017]; ATP + H2O + rhamnogalacturonan-[rhamnogalacturonan-binding protein][side 1] -> ADP + phosphate + rhamnogalacturonan[side 2] + [rhamnogalacturonan-binding protein][side 1] [Ferreira 2017]
Subunits in Bacillus subtilis: x * 40000, His-tagged enzyme, SDS-PAGE [Ferreira 2017]
Natural substrates and products in Agrobacterium tumefaciens: ATP + H2O + lactose/out -> ADP + phosphate + lactose/in (lactose transport) [Williams 1992]
Substrates and products in Agrobacterium tumefaciens: ATP + H2O + lactose/out -> ADP + phosphate + lactose/in [Williams 1992]
Post-translational modification in Agrobacterium tumefaciens: proteolytic modification (LacE is synthesized as a precursor protein of 422 amino acids, the mature protein is formed by cleavage of the 28 amino acid-N-terminal region) [Williams 1992]
Subunits in Agrobacterium tumefaciens: lac operon encodes a binding-protein-dependent lactose transport system and beta-galactosidase: 1. lactose binding protein, lacE, MW 42992 calculated from amino acid sequence, 2. integral membrane protein LacF, 3. integral membrane protein lacG, 4. an ATP-binding protein, lacK, MW 39299 calculated from nucleotide sequence, 5. beta galactosidase, lacZ [Williams 1992]
Cloning in Agrobacterium tumefaciens: expression in Escherichia coli [Williams 1992]
Substrates and products in Bacillus subtilis 168T+: ATP + H2O + arabinan-[arabinan-binding protein][side 1] -> ADP + phosphate + arabinan[side 2] + [arabinan-binding protein][side 1] [Ferreira 2017]; ATP + H2O + D-glucose-[D-glucose-binding protein][side 1] -> ADP + phosphate + D-glucose[side 2] + [D-glucose-binding protein][side 1] (low activity) [Ferreira 2017]; ATP + H2O + galactan-[galactan-binding protein][side 1] -> ADP + phosphate + galactan[side 2] + [galactan-binding protein][side 1] [Ferreira 2017]; ATP + H2O + galacturonic acid-[galacturonic acid-binding protein][side 1] -> ADP + phosphate + galacturonic acid[side 2] + [galacturonic acid-binding protein][side 1] [Ferreira 2017]; ATP + H2O + pectin-[pectin-binding protein][side 1] -> ADP + phosphate + pectin[side 2] + [pectin-binding protein][side 1] [Ferreira 2017]
Substrates and products in Streptomyces sp.: ATP + H2O + cellobiose/out -> ADP + phosphate + cellobiose/in (two separate uptake systems for cellobiose and maltose, the ATP-binding component MsiK assists in cellobiose and maltose transport) [Schloesser 1997]; ATP + H2O + maltose/out -> ADP + phosphate + maltose/in (two separate uptake systems for cellobiose and maltose, the ATP-binding component MsiK assists in cellobiose and maltose transport) [Schloesser 1997]
Subunits in Streptomyces sp.: two separate uptake systems for cellobiose and maltose, the ATP-binding component MsiK assists in cellobiose and maltose transport [Schloesser 1997]
Natural substrates and products in Agrobacterium tumefaciens AR50: ATP + H2O + lactose/out -> ADP + phosphate + lactose/in (lactose transport) [Williams 1992]
Substrates and products in Agrobacterium tumefaciens AR50: ATP + H2O + lactose/out -> ADP + phosphate + lactose/in [Williams 1992]
Substrates and products in Escherichia coli DH5-alpha: 8-azido-ATP + H2O + ? -> 8-azido-ADP + phosphate + ? [Benabdelhak 2005]; ATP + H2O + ? -> ADP + phosphate + ? [Benabdelhak 2005]

Enzyme: EC 7.5.2.2: ABC-type oligosaccharide transporter.
Protein in Escherichia coli: strain DH5alpha [Benabdelhak 2005]
Names used in Escherichia coli: ABC ATPase domain of HlyB transporter [Benabdelhak 2005]; ATP-binding cassette ATPase domain of the haemolysin B transporter [Benabdelhak 2005]; HlyB NBD [Benabdelhak 2005]
Protein in Streptococcus mutans: studied in [Russell 1992]
Protein in Bacillus subtilis: studied in [Ferreira 2017]
Names used in Bacillus subtilis: MsmX [Ferreira 2017]
Protein in Agrobacterium tumefaciens: studied in [Williams 1992]
Protein in Bacillus subtilis 168T+: studied in [Ferreira 2017]
Protein in Streptomyces sp.: studied in [Schloesser 1997]
Protein in Agrobacterium tumefaciens AR50: studied in [Williams 1992]
Protein in Escherichia coli DH5-alpha: strain DH5alpha [Benabdelhak 2005]

References:
[Russell 1992] Russell, R.R.B.; Aduse-Opoku, J.; Sutcliffe, I.C.; Tao, L.; Ferretti, J.J. A binding protein-dependent transport system in Streptococcus mutans responsible for multiple sugar metabolism (1992), J. Biol. Chem., 267, 4631-4637.
[Williams 1992] Williams, S.G.; Greenwood, J.A.; Jones, C.W. Molecular analysis of the lac operon encoding the binding-protein-dependent lactose transport system and beta-galactosidase in Agrobacterium radiobacter (1992), Mol. Microbiol., 6, 1755-1768.
[Schloesser 1997] Schloesser, A.; Kampers, T.; Schrempf, H. The Streptomyces ATP-binding component MsiK assists in cellobiose and maltose transport (1997), J. Bacteriol., 179, 2092-2095.
[Benabdelhak 2005] Benabdelhak, H.; Schmitt, L.; Horn, C.; Jumel, K.; Blight, M.A.; Holland, I.B. Positive co-operative activity and dimerization of the isolated ABC ATPase domain of HlyB from Escherichia coli (2005), Biochem. J., 386, 489-495.
[Ferreira 2017] Ferreira, M.; Mendes, A.; Sa-Nogueira, I. The MsmX ATPase plays a crucial role in pectin mobilization by Bacillus subtilis (2017), PLoS ONE, 12, e0189483 .